A KEGG ortholog group

[Functional classification]
- KEGG Orthology (KO) > Not Included in Pathway or Brite > Unclassified: signaling and cellular processes > Others

This ortholog is putative iron-regulated protein.
KEGG ortholog K07231

[Genes in model organisms]
- Pseudomonas aeruginosa PAO1: icmP

[Cross-references]
- COG: COG3487
